An enzyme

## Reaction
  dimethyl sulfoxide + H2O + NAD+ = dimethyl sulfone + NADH + H+

## Reactions in KEGG
  Dimethyl sulfoxide + H2O + NAD+ <=> Dimethyl sulfone + NADH + H+ (R09498)

## Substrates
  dimethyl sulfoxide; H2O; NAD+

## Products
  dimethyl sulfone; NADH; H+

## Pathways
  Sulfur metabolism (map00920)
  Metabolic pathways (map01100)
  Microbial metabolism in diverse environments (map01120)

The enzyme described above: dimethylsulfone reductase
EC 1.8.1.17
Class: Oxidoreductases > Acting on a sulfur group of donors > With NAD+ or NADP+ as acceptor

## Comment
  A molybdoprotein.

## History
  EC 1.8.1.17 created 2011

## References
  Borodina E et al. Dimethylsulfone as a growth substrate for novel methylotrophic species of Hyphomicrobium and Arthrobacter. Arch Microbiol 173:425-37 (2000) PMID:10896224
  Borodina E et al. Enzymes of dimethylsulfone metabolism and the phylogenetic characterization of the facultative methylotrophs Arthrobacter sulfonivorans sp. nov., Arthrobacter methylotrophus sp. nov., and Hyphomicrobium sulfonivorans sp. nov. Arch Microbiol 177:173-83 (2002) PMID:11807567
